alfuzosin
Cricetinae, Comparative Toxicogenomics Database, MeSH C047638

Alfuzosin binds to protein:
- ADRA1B (PMID 7536677)

Interactions in context:
- alfuzosin binds to and results in decreased activity of ADRA1B protein (PMID 11191834)
